glyceryl 2-arachidonate
Rattus norvegicus, Comparative Toxicogenomics Database, MeSH C094503

Glyceryl 2-arachidonate results in increased expression of mRNA:
- Acta2 (PMID 21863215)
- Cnr1 (PMID 15899896)

Glyceryl 2-arachidonate results in decreased phosphorylation of protein:
- Mapk1, Mapk3 (PMID 31917333)

Glyceryl 2-arachidonate affects the localization of protein:
- Ppara (PMID 31787870)

Interactions in context:
- Acetaldehyde promotes the reaction [glyceryl 2-arachidonate results in increased expression of ACTA2 mRNA] (PMID 21863215)
- Acetaldehyde promotes the reaction [glyceryl 2-arachidonate results in increased expression of CNR1 mRNA] (PMID 21863215)
- Nitroglycerin affects the reaction [glyceryl 2-arachidonate affects the activity of CNR1 protein] (PMID 16775503)
- FYN gene mutant form inhibits the reaction [glyceryl 2-arachidonate results in increased phosphorylation of and results in increased activity of MAPK1 protein] (PMID 12657697)
- FYN gene mutant form inhibits the reaction [glyceryl 2-arachidonate results in increased phosphorylation of and results in increased activity of MAPK3 protein] (PMID 12657697)
- glyceryl 2-arachidonate promotes the reaction [INS1 protein results in increased uptake of Deoxyglucose] (PMID 31408376)
- N-(3-methoxyphenyl)-4-chlorocinnamanilide inhibits the reaction [glyceryl 2-arachidonate promotes the reaction [INS1 protein results in increased uptake of Deoxyglucose]] (PMID 31408376)
- 2-(2-amino-3-methoxyphenyl)-4H-1-benzopyran-4-one inhibits the reaction [glyceryl 2-arachidonate results in increased phosphorylation of and results in increased activity of MAP2K1 protein] (PMID 12657697)
- glyceryl 2-arachidonate results in increased phosphorylation of and results in increased activity of MAP2K1 protein (PMID 12657697)
- U 0126 inhibits the reaction [glyceryl 2-arachidonate results in increased phosphorylation of and results in increased activity of MAP2K1 protein] (PMID 12657697)
- 2-(2-amino-3-methoxyphenyl)-4H-1-benzopyran-4-one inhibits the reaction [glyceryl 2-arachidonate results in increased phosphorylation of and results in increased activity of MAP2K2 protein] (PMID 12657697)
- glyceryl 2-arachidonate results in increased phosphorylation of and results in increased activity of MAP2K2 protein (PMID 12657697)
- U 0126 inhibits the reaction [glyceryl 2-arachidonate results in increased phosphorylation of and results in increased activity of MAP2K2 protein] (PMID 12657697)
- 8-Bromo Cyclic Adenosine Monophosphate inhibits the reaction [glyceryl 2-arachidonate results in increased phosphorylation of and results in increased activity of MAPK1 protein] (PMID 12657697)
- glyceryl 2-arachidonate results in increased phosphorylation of and results in increased activity of MAPK1 protein (PMID 12657697)
- Rimonabant inhibits the reaction [glyceryl 2-arachidonate results in decreased phosphorylation of MAPK1 protein] (PMID 31917333)
- Rimonabant inhibits the reaction [glyceryl 2-arachidonate results in increased phosphorylation of and results in increased activity of MAPK1 protein] (PMID 12657697)
- 8-Bromo Cyclic Adenosine Monophosphate inhibits the reaction [glyceryl 2-arachidonate results in increased phosphorylation of and results in increased activity of MAPK3 protein] (PMID 12657697)
- glyceryl 2-arachidonate results in increased phosphorylation of and results in increased activity of MAPK3 protein (PMID 12657697)
- Rimonabant inhibits the reaction [glyceryl 2-arachidonate results in decreased phosphorylation of MAPK3 protein] (PMID 31917333)
- Rimonabant inhibits the reaction [glyceryl 2-arachidonate results in increased phosphorylation of and results in increased activity of MAPK3 protein] (PMID 12657697)
- [Chlorpyrifos results in decreased activity of MGLL protein] which results in increased abundance of glyceryl 2-arachidonate (PMID 23761300, 26642910)
- JZL 184 inhibits the reaction [MGLL protein results in increased hydrolysis of glyceryl 2-arachidonate] (PMID 21507991)
- MGLL protein results in increased hydrolysis of glyceryl 2-arachidonate (PMID 21507991)
- glyceryl 2-arachidonate affects the reaction [lipopolysaccharide, E. coli O26-B6 affects the localization of PPARA protein] (PMID 31787870)
- [palmidrol co-treated with glyceryl 2-arachidonate] affects the localization of PPARA protein (PMID 31787870)
- [palmidrol co-treated with glyceryl 2-arachidonate] affects the reaction [lipopolysaccharide, E. coli O26-B6 affects the localization of PPARA protein] (PMID 31787870)
- [Indomethacin results in decreased expression of PTGS1] which results in increased activity of glyceryl 2-arachidonate (PMID 17245358)
- glyceryl 2-arachidonate inhibits the reaction [lipopolysaccharide, E. coli O26-B6 results in increased expression of TNF protein] (PMID 12509806)
- glyceryl 2-arachidonate binds to and results in increased activity of TRPV1 protein (PMID 18550765)

Effects on cell and tissue processes:
- [[Cannabidiol co-treated with Dronabinol] affects arachidonic acid metabolic process] which results in decreased abundance of glyceryl 2-arachidonate, in Brain (PMID 33285233)
- [Dronabinol affects arachidonic acid metabolic process] which results in decreased abundance of glyceryl 2-arachidonate, in Brain (PMID 33285233)
- [Chlorpyrifos results in decreased fatty acid derivative catabolic process] which results in increased abundance of glyceryl 2-arachidonate, in Corpus Striatum (PMID 26215119)
- [AM 251 results in increased fatty acid derivative metabolic process] which results in increased abundance of glyceryl 2-arachidonate, in Prefrontal Cortex (PMID 30496751)
- [Chlorpyrifos results in increased fatty acid derivative metabolic process] which results in increased hydrolysis of glyceryl 2-arachidonate, in Liver, Hepatocytes, Cells, Cultured (PMID 29097212)
- [Dietary Fats results in decreased fatty acid derivative metabolic process] which results in decreased hydrolysis of glyceryl 2-arachidonate, in Liver, Hepatocytes, Cells, Cultured (PMID 29097212)
- [Haloperidol results in increased fatty acid derivative metabolic process] which results in increased abundance of glyceryl 2-arachidonate, in Prefrontal Cortex (PMID 30496751)
- [[Methylazoxymethanol Acetate co-treated with AM 251] results in increased fatty acid derivative metabolic process] which results in decreased abundance of glyceryl 2-arachidonate, in Prefrontal Cortex (PMID 30496751)
- [[Methylazoxymethanol Acetate co-treated with Cannabidiol] results in increased fatty acid derivative metabolic process] which results in decreased abundance of glyceryl 2-arachidonate, in Prefrontal Cortex (PMID 30496751)
- [palmidrol co-treated with glyceryl 2-arachidonate] inhibits the reaction [lipopolysaccharide, E. coli O26-B6 results in increased neuron projection arborization], in Brain, Microglia, Cells, Cultured (PMID 31787870)
- glyceryl 2-arachidonate results in decreased neuron projection extension, in Neurons, Cells, Cultured (PMID 31917333)
- Rimonabant inhibits the reaction [glyceryl 2-arachidonate results in decreased neuron projection extension], in Neurons, Cells, Cultured (PMID 31917333)
- glyceryl 2-arachidonate promotes the reaction [[lipopolysaccharide, E. coli O26-B6 affects reactive nitrogen species metabolic process] which results in increased abundance of Nitrites], in Brain, Microglia, Cells, Cultured (PMID 31787870)
- [palmidrol co-treated with glyceryl 2-arachidonate] promotes the reaction [[lipopolysaccharide, E. coli O26-B6 affects reactive nitrogen species metabolic process] which results in increased abundance of Nitrites], in Brain, Microglia, Cells, Cultured (PMID 31787870)
- glyceryl 2-arachidonate inhibits the reaction [Norepinephrine results in increased vasoconstriction], in Retina, Capillaries (PMID 29059679)
